Pathway: spermidine biosynthesis
Organism: Xylella fastidiosa (strain 9a5c)

Class: Amine and polyamine biosynthesis

Sub-pathway: spermidine from putrescine
Step 1 of 1: Polyamine aminopropyltransferase, gene speE (XF_0143), UniProt Q9PH03, EC 2.5.1.16
  S-adenosyl 3-(methylsulfanyl)propylamine + putrescine = S-methyl-5'-thioadenosine + spermidine + H(+) [RHEA:12721]
  Location: Cytoplasm
  Evidence for the pathway: by sequence model
